PCDHB13 (Homo sapiens): relations recorded in Comparative Toxicogenomics Database
Gene-to-gene relations here were derived automatically, often by joining two papers through a shared chemical. They need not mean that one gene acts on the other.

PCDHB13 is affected by 4,4'-sulfonyldiphenol [PMID 31601247]; CGP 52608 [PMID 28238834]; Licochalcone B [PMID 33647349]; N(alpha)-methyl-L-tryptophan [PMID 31054353]; aflatoxin B1 [PMID 27153756]; benzo[a]pyrene [PMID 27901495]; bisphenol A [PMID 31601247]; leflunomide [PMID 28988120]; methylisothiazolinone [PMID 31629900]; sunitinib [PMID 31533062]; urethane [PMID 28818685]; valproic acid [PMID 23179753].
PCDHB13 is in a complex with RORA.